Organism: Erwinia tasmaniensis (strain DSM 17950 / CFBP 7177 / CIP 109463 / NCPPB 4357 / Et1/99)

Regulator: HTH-type transcriptional repressor PurR, gene purR (ETA_18060), UniProt B2VEM5
  Function: Is the main repressor of the genes involved in the de novo synthesis of purine nucleotides, regulating purB, purC, purEK, purF, purHD, purL, purMN and guaBA expression. PurR is allosterically activated to bind its cognate DNA by binding the purine corepressors, hypoxanthine or guanine, thereby effecting transcription repression.

Pathway: purine nucleotide biosynthesis (purine metabolism) in Erwinia tasmaniensis (strain DSM 17950 / CFBP 7177 / CIP 109463 / NCPPB 4357 / Et1/99).
